7,8-dihydroneopterin triphosphate biosynthesis in Dictyoglomus thermophilum (strain ATCC 35947 / DSM 3960 / H-6-12)

Class: Cofactor biosynthesis

Sub-pathway: 7,8-dihydroneopterin triphosphate from GTP
Step 1 of 1: GTP cyclohydrolase FolE2, gene folE2 (DICTH_0460), UniProt B5YCT4, EC 3.5.4.16
  GTP + H2O = 7,8-dihydroneopterin 3'-triphosphate + formate + H(+) [RHEA:17473]
  Function: Converts GTP to 7,8-dihydroneopterin triphosphate.
  Evidence for the pathway: by sequence model
